MNXR136740: reaction in the MetaNetX namespace

Reaction: 2-Amino-3-methylbenzate (MNXM14189) = 2,6-dimethylaniline (MNXM2917)
Not balanced or not checked.
Compounds:
- 2-Amino-3-methylbenzate (MNXM14189; seedM:cpd16385)
- 2,6-dimethylaniline (MNXM2917; chebi:28738), C8H11N, charge 0, SMILES CC1=CC=CC(C)=C1N

The same reaction in each source database:
- ModelSEED rxn11830: 2,6-DMA = 2-Amino-3-methylbenzate
